MNXR113750: D-glucosaminate-6-phosphate ammonia-lyase

Reaction: 2-amino-2-deoxy-D-gluconate 6-phosphate (MNXM146133) = 2-dehydro-3-deoxy-6-phospho-D-gluconate (MNXM649) + NH4(+) (MNXM729302)
Mass and charge balanced.
Compounds:
- 2-amino-2-deoxy-D-gluconate 6-phosphate (MNXM146133; chebi:75705), C6H12NO9P, charge -2, SMILES [NH3+][C@@H](C(=O)[O-])[C@@H](O)[C@H](O)[C@H](O)COP(=O)([O-])[O-]
- 2-dehydro-3-deoxy-6-phospho-D-gluconate (MNXM649; chebi:57569), C6H8O9P, charge -3, SMILES O=C([O-])C(=O)C[C@H](O)[C@H](O)COP(=O)([O-])[O-]
- NH4(+) (MNXM729302; chebi:28938), H4N, charge 1, SMILES [H][N+]([H])([H])[H]
EC numbers: 4.3.1.29 (D-glucosaminate-6-phosphate ammonia lyase)

The same reaction in each source database:
- KEGG R10408 (D-glucosaminate-6-phosphate ammonia-lyase; 2-amino-2-deoxy-D-gluconate 6-phosphate ammonia-lyase (2-dehydro-3-deoxy-6-phospho-D-gluconate-forming)): D-Glucosaminate-6-phosphate <=> 2-Dehydro-3-deoxy-6-phospho-D-gluconate + Ammonia
- MetaCyc RXN-14730: 2-amino-2-deoxy-D-gluconate 6-phosphate => 2-dehydro-3-deoxy-D-gluconate 6-phosphate + ammonium
- Rhea 38303: 2-amino-2-deoxy-D-gluconate 6-phosphate = 2-dehydro-3-deoxy-6-phospho-D-gluconate + NH4(+)
- ModelSEED rxn40215 (6-phospho-D-glucosaminate ammonia-lyase (2-dehydro-3-deoxy-6-phospho-D-gluconate-forming)): 6-Phospho-D-glucosaminate = NH3 + 2-Keto-3-deoxy-6-phosphogluconate
- ModelSEED rxn40557: 6-Phospho-D-glucosaminate = 2-Keto-3-deoxy-6-phosphogluconate + NH4+
